Pathway figure: Possible pathways of IL-4 and IL-13 signaling in pancreatic Beta-cells
Paper: The impact of anti-inflammatory cytokines on the pancreatic β-cell. M A Russell, et al. Islets. 2014;6(3):e950547. PMC4292460, F3
Possible Homo sapiens genes, matched automatically to the figure's text: AKT1, AKT2, AKT3, IL13RA1, PIK3CG, PIK3CB, PIK3R6, PIK3R5, PIK3R4, BCL2L1, JAK2, JAK1, PIK3CA, IL13, TYK2, PIK3R3, IL4, PIK3CD, JAK3

Caption: Possible pathways of IL-4 and IL-13 signaling in pancreatic β-cells. Following interaction of IL-4 with its cognate receptors, Jak kinases are phosphorylated. This leads to the recruitment and activation of STAT6 and to activation of the PtdIns-3K/Akt pathway. IL-13 also activates both the STAT6 and PI-3K/Akt pathways but there is evidence that STAT3 may also become phosphorylated. IL-4 and IL-13 induced cytoprotection is probably mediated via STAT6 and the extent of phosphorylation of this molecule is also regulated by PTP-BL. The functional consequences of IL-13-induced STAT3 phosphorylation are unclear. In addition, the increase in Akt phosphorylation mediated by IL-13 is not obligatory for cytoprotection.
